# rhomboid family protease
KEGG ortholog K07059
Symbol: rho2
EC: 3.4.21.105

[Functional classification]
- KEGG Orthology (KO) > Brite Hierarchies > Protein families: metabolism > Peptidases and inhibitors
- Enzymes > 3. Hydrolases > 3.4  Acting on peptide bonds (peptidases) > 3.4.21  Serine endopeptidases > 3.4.21.105  rhomboid protease
- Peptidases and inhibitors > Serine peptidases > Family S54: Rhomboid family

[Cross-references]
- COG: COG3582
- TC: 9.B.104

[References]
- Parente J et al. A rhomboid protease gene deletion affects a novel oligosaccharide N-linked to the S-layer glycoprotein of Haloferax volcanii. J Biol Chem 289:11304-11317 (2014) doi:10.1074/jbc.M113.546531
- Costa MI et al. Rhomboid proteases: key players at the cell surface within haloarchaea. Front Microbiol 16:1547649 (2025) doi:10.3389/fmicb.2025.1547649
